Taz1p (UniProt N1NWI7) (part 22 of 35)

Organism: Saccharomyces cerevisiae S288C

Reactions:
2-MLCL(16:0/16:0/16:0/0:0) => CL(16:0/16:1(9Z)/16:1(9Z)/20:0) => CL(16:0/16:1(9Z)/16:1(9Z)/20:0)
2-MLCL(16:0/16:0/16:0/0:0) => CL(16:0/16:1(9Z)/16:1(9Z)/20:1(11Z))
2-MLCL(16:0/16:0/16:0/0:0) => CL(16:0/16:1(9Z)/16:1(9Z)/20:1(13Z)) => CL(16:0/16:1(9Z)/16:1(9Z)/20:1(13Z))
2-MLCL(16:0/16:0/16:0/0:0) => CL(16:0/16:1(9Z)/16:1(9Z)/22:0)
2-MLCL(16:0/16:0/16:0/0:0) => CL(16:0/16:1(9Z)/16:1(9Z)/22:1(11Z))
2-MLCL(16:0/16:0/16:0/0:0) => CL(16:0/16:1(9Z)/16:1(9Z)/22:1(9Z)) => CL(16:0/16:1(9Z)/16:1(9Z)/22:1(9Z))
2-MLCL(16:0/16:0/16:0/0:0) => CL(16:0/16:1(9Z)/16:1(9Z)/24:0) => CL(16:0/16:1(9Z)/16:1(9Z)/24:0)
2-MLCL(16:0/16:0/16:0/0:0) => CL(16:0/16:1(9Z)/16:1(9Z)/24:1(11Z)) => CL(16:0/16:1(9Z)/16:1(9Z)/24:1(11Z))
2-MLCL(16:0/16:0/16:0/0:0) => CL(16:0/16:1(9Z)/16:1(9Z)/24:1(9Z)) => CL(16:0/16:1(9Z)/16:1(9Z)/24:1(9Z))
2-MLCL(16:0/16:0/16:0/0:0) => CL(16:0/16:1(9Z)/18:0/18:0) => CL(16:0/16:1(9Z)/18:0/18:0)
2-MLCL(16:0/16:0/16:0/0:0) => CL(16:0/16:1(9Z)/18:0/18:1(11Z)) => CL(16:0/16:1(9Z)/18:0/18:1(11Z))
2-MLCL(16:0/16:0/16:0/0:0) => CL(16:0/16:1(9Z)/18:0/18:1(9Z)) => CL(16:0/16:1(9Z)/18:0/18:1(9Z))
2-MLCL(16:0/16:0/16:0/0:0) => CL(16:0/16:1(9Z)/18:0/20:0) => CL(16:0/16:1(9Z)/18:0/20:0)
2-MLCL(16:0/16:0/16:0/0:0) => CL(16:0/16:1(9Z)/18:0/20:1(11Z))
2-MLCL(16:0/16:0/16:0/0:0) => CL(16:0/16:1(9Z)/18:0/20:1(13Z))
2-MLCL(16:0/16:0/16:0/0:0) => CL(16:0/16:1(9Z)/18:0/22:0)
2-MLCL(16:0/16:0/16:0/0:0) => CL(16:0/16:1(9Z)/18:0/22:1(11Z)) => CL(16:0/16:1(9Z)/18:0/22:1(11Z))
2-MLCL(16:0/16:0/16:0/0:0) => CL(16:0/16:1(9Z)/18:0/22:1(9Z))
2-MLCL(16:0/16:0/16:0/0:0) => CL(16:0/16:1(9Z)/18:1(11Z)/18:1(11Z))
2-MLCL(16:0/16:0/16:0/0:0) => CL(16:0/16:1(9Z)/18:1(11Z)/18:1(9Z))
2-MLCL(16:0/16:0/16:0/0:0) => CL(16:0/16:1(9Z)/18:1(11Z)/20:0)
2-MLCL(16:0/16:0/16:0/0:0) => CL(16:0/16:1(9Z)/18:1(11Z)/20:1(11Z))
2-MLCL(16:0/16:0/16:0/0:0) => CL(16:0/16:1(9Z)/18:1(11Z)/20:1(13Z)) => CL(16:0/16:1(9Z)/18:1(11Z)/20:1(13Z))
2-MLCL(16:0/16:0/16:0/0:0) => CL(16:0/16:1(9Z)/18:1(11Z)/22:0) => CL(16:0/16:1(9Z)/18:1(11Z)/22:0)
2-MLCL(16:0/16:0/16:0/0:0) => CL(16:0/16:1(9Z)/18:1(11Z)/22:1(11Z)) => CL(16:0/16:1(9Z)/18:1(11Z)/22:1(11Z))
2-MLCL(16:0/16:0/16:0/0:0) => CL(16:0/16:1(9Z)/18:1(11Z)/22:1(9Z)) => CL(16:0/16:1(9Z)/18:1(11Z)/22:1(9Z))
2-MLCL(16:0/16:0/16:0/0:0) => CL(16:0/16:1(9Z)/18:1(9Z)/18:1(11Z)) => CL(16:0/16:1(9Z)/18:1(9Z)/18:1(11Z))
2-MLCL(16:0/16:0/16:0/0:0) => CL(16:0/16:1(9Z)/18:1(9Z)/18:1(9Z))
2-MLCL(16:0/16:0/16:0/0:0) => CL(16:0/16:1(9Z)/18:1(9Z)/20:0)
2-MLCL(16:0/16:0/16:0/0:0) => CL(16:0/16:1(9Z)/18:1(9Z)/20:1(11Z)) => CL(16:0/16:1(9Z)/18:1(9Z)/20:1(11Z))
2-MLCL(16:0/16:0/16:0/0:0) => CL(16:0/16:1(9Z)/18:1(9Z)/20:1(13Z))
2-MLCL(16:0/16:0/16:0/0:0) => CL(16:0/16:1(9Z)/18:1(9Z)/22:0)
2-MLCL(16:0/16:0/16:0/0:0) => CL(16:0/16:1(9Z)/18:1(9Z)/22:1(11Z)) => CL(16:0/16:1(9Z)/18:1(9Z)/22:1(11Z))
2-MLCL(16:0/16:0/16:0/0:0) => CL(16:0/16:1(9Z)/18:1(9Z)/22:1(9Z)) => CL(16:0/16:1(9Z)/18:1(9Z)/22:1(9Z))
2-MLCL(16:0/16:0/16:0/0:0) => CL(16:0/16:1(9Z)/20:0/20:0)
2-MLCL(16:0/16:0/16:0/0:0) => CL(16:0/16:1(9Z)/20:0/20:1(11Z))
2-MLCL(16:0/16:0/16:0/0:0) => CL(16:0/16:1(9Z)/20:0/20:1(13Z)) => CL(16:0/16:1(9Z)/20:0/20:1(13Z))
2-MLCL(16:0/16:0/16:0/0:0) => CL(16:0/16:1(9Z)/20:1(11Z)/20:1(11Z))
2-MLCL(16:0/16:0/16:0/0:0) => CL(16:0/16:1(9Z)/20:1(11Z)/20:1(13Z))
2-MLCL(16:0/16:0/16:0/0:0) => CL(16:0/16:1(9Z)/20:1(13Z)/20:1(11Z)) => CL(16:0/16:1(9Z)/20:1(13Z)/20:1(11Z))
2-MLCL(16:0/16:0/16:0/0:0) => CL(16:0/16:1(9Z)/20:1(13Z)/20:1(13Z))
2-MLCL(16:0/16:0/16:0/0:0) => CL(16:0/18:0/16:0/18:0)
2-MLCL(18:0/18:0/18:0/0:0) => CL(16:0/18:0/18:0/18:0) => CL(16:0/18:0/18:0/18:0)
2-MLCL(16:0/18:0/18:0/0:0) => CL(16:0/18:0/18:0/18:1(11Z))
2-MLCL(16:0/18:0/18:0/0:0) => CL(16:0/18:0/18:0/18:1(9Z))
2-MLCL(18:0/18:0/20:0/0:0) => CL(16:0/18:0/18:0/20:0) => CL(16:0/18:0/18:0/20:0)
2-MLCL(16:0/18:0/18:0/0:0) => CL(16:0/18:0/18:0/20:1(11Z))
2-MLCL(16:0/18:0/18:0/0:0) => CL(16:0/18:0/18:0/20:1(13Z))
2-MLCL(16:0/16:0/16:0/0:0) => CL(16:0/18:0/18:1(11Z)/18:1(11Z)) => CL(16:0/18:0/18:1(11Z)/18:1(11Z))
2-MLCL(16:0/16:0/16:0/0:0) => CL(16:0/18:0/18:1(11Z)/18:1(9Z)) => CL(16:0/18:0/18:1(11Z)/18:1(9Z))
2-MLCL(16:0/16:0/16:0/0:0) => CL(16:0/18:0/18:1(11Z)/20:0) => CL(16:0/18:0/18:1(11Z)/20:0)
2-MLCL(16:0/16:0/16:0/0:0) => CL(16:0/18:0/18:1(11Z)/20:1(11Z))
2-MLCL(16:0/16:0/16:0/0:0) => CL(16:0/18:0/18:1(11Z)/20:1(13Z))
2-MLCL(16:0/16:0/16:0/0:0) => CL(16:0/18:0/18:1(9Z)/18:1(11Z))
2-MLCL(16:0/16:0/16:0/0:0) => CL(16:0/18:0/18:1(9Z)/18:1(9Z))
2-MLCL(16:0/16:0/16:0/0:0) => CL(16:0/18:0/18:1(9Z)/20:0)
2-MLCL(16:0/16:0/16:0/0:0) => CL(16:0/18:0/18:1(9Z)/20:1(11Z)) => CL(16:0/18:0/18:1(9Z)/20:1(11Z))
2-MLCL(16:0/16:0/16:0/0:0) => CL(16:0/18:0/18:1(9Z)/20:1(13Z)) => CL(16:0/18:0/18:1(9Z)/20:1(13Z))
2-MLCL(16:0/16:0/16:0/0:0) => CL(16:0/18:1(11Z)/16:0/18:1(11Z)) => CL(16:0/18:1(11Z)/16:0/18:1(11Z))
2-MLCL(16:0/16:0/16:0/0:0) => CL(16:0/18:1(11Z)/16:0/18:1(9Z))
2-MLCL(16:0/16:0/16:0/0:0) => CL(16:0/18:1(11Z)/18:1(11Z)/18:1(11Z))
2-MLCL(16:0/16:0/16:0/0:0) => CL(16:0/18:1(11Z)/18:1(11Z)/18:1(9Z))
2-MLCL(16:0/16:0/16:0/0:0) => CL(16:0/18:1(11Z)/18:1(11Z)/20:0)
2-MLCL(16:0/16:0/16:0/0:0) => CL(16:0/18:1(11Z)/18:1(11Z)/20:1(11Z))
2-MLCL(16:0/16:0/16:0/0:0) => CL(16:0/18:1(11Z)/18:1(11Z)/20:1(13Z))
2-MLCL(16:0/16:0/16:0/0:0) => CL(16:0/18:1(11Z)/18:1(9Z)/18:1(11Z)) => CL(16:0/18:1(11Z)/18:1(9Z)/18:1(11Z))
2-MLCL(16:0/16:0/16:0/0:0) => CL(16:0/18:1(11Z)/18:1(9Z)/18:1(9Z)) => CL(16:0/18:1(11Z)/18:1(9Z)/18:1(9Z))
2-MLCL(16:0/16:0/16:0/0:0) => CL(16:0/18:1(11Z)/18:1(9Z)/20:0) => CL(16:0/18:1(11Z)/18:1(9Z)/20:0)
2-MLCL(16:0/16:0/16:0/0:0) => CL(16:0/18:1(11Z)/18:1(9Z)/20:1(11Z)) => CL(16:0/18:1(11Z)/18:1(9Z)/20:1(11Z))
2-MLCL(16:0/16:0/16:0/0:0) => CL(16:0/18:1(11Z)/18:1(9Z)/20:1(13Z)) => CL(16:0/18:1(11Z)/18:1(9Z)/20:1(13Z))
2-MLCL(16:0/16:0/16:0/0:0) => CL(16:0/18:1(9Z)/16:0/18:1(11Z)) => CL(16:0/18:1(9Z)/16:0/18:1(11Z))
2-MLCL(16:0/16:0/16:0/0:0) => CL(16:0/18:1(9Z)/16:0/18:1(9Z))
2-MLCL(16:0/16:0/16:0/0:0) => CL(16:0/18:1(9Z)/18:1(11Z)/18:1(11Z)) => CL(16:0/18:1(9Z)/18:1(11Z)/18:1(11Z))
2-MLCL(16:0/16:0/16:0/0:0) => CL(16:0/18:1(9Z)/18:1(11Z)/18:1(9Z)) => CL(16:0/18:1(9Z)/18:1(11Z)/18:1(9Z))
2-MLCL(16:0/16:0/16:0/0:0) => CL(16:0/18:1(9Z)/18:1(11Z)/20:0) => CL(16:0/18:1(9Z)/18:1(11Z)/20:0)
2-MLCL(16:0/16:0/16:0/0:0) => CL(16:0/18:1(9Z)/18:1(11Z)/20:1(11Z))
2-MLCL(16:0/16:0/16:0/0:0) => CL(16:0/18:1(9Z)/18:1(11Z)/20:1(13Z)) => CL(16:0/18:1(9Z)/18:1(11Z)/20:1(13Z))
2-MLCL(16:0/16:0/16:0/0:0) => CL(16:0/18:1(9Z)/18:1(9Z)/18:1(11Z)) => CL(16:0/18:1(9Z)/18:1(9Z)/18:1(11Z))
2-MLCL(16:0/16:0/16:0/0:0) => CL(16:0/18:1(9Z)/18:1(9Z)/18:1(9Z)) => CL(16:0/18:1(9Z)/18:1(9Z)/18:1(9Z))
2-MLCL(16:0/16:0/16:0/0:0) => CL(16:0/18:1(9Z)/18:1(9Z)/20:0)
2-MLCL(16:0/16:0/16:0/0:0) => CL(16:0/18:1(9Z)/18:1(9Z)/20:1(11Z))
2-MLCL(16:0/16:0/16:0/0:0) => CL(16:0/18:1(9Z)/18:1(9Z)/20:1(13Z)) => CL(16:0/18:1(9Z)/18:1(9Z)/20:1(13Z))
2-MLCL(16:0/16:0/16:0/0:0) => CL(16:0/20:0/16:0/20:0) => CL(16:0/20:0/16:0/20:0)
2-MLCL(16:0/16:0/16:0/0:0) => CL(16:0/20:1(11Z)/16:0/20:1(11Z))
2-MLCL(16:0/16:0/16:0/0:0) => CL(16:0/20:1(11Z)/16:0/20:1(13Z)) => CL(16:0/20:1(11Z)/16:0/20:1(13Z))
2-MLCL(16:0/16:0/16:0/0:0) => CL(16:0/20:1(13Z)/16:0/20:1(11Z))
2-MLCL(16:0/16:0/16:0/0:0) => CL(16:0/20:1(13Z)/16:0/20:1(13Z)) => CL(16:0/20:1(13Z)/16:0/20:1(13Z))
2-MLCL(16:0/16:0/16:0/0:0) => CL(16:1(11Z)/16:1(11Z)/16:1(11Z)/16:1(11Z))
2-MLCL(16:0/16:0/16:0/0:0) => CL(16:1(11Z)/16:1(11Z)/16:1(11Z)/16:1(9Z)) => CL(16:1(11Z)/16:1(11Z)/16:1(11Z)/16:1(9Z))
2-MLCL(16:0/16:0/16:0/0:0) => CL(16:1(11Z)/16:1(11Z)/16:1(11Z)/18:0) => CL(16:1(11Z)/16:1(11Z)/16:1(11Z)/18:0)
2-MLCL(16:0/16:0/16:0/0:0) => CL(16:1(11Z)/16:1(11Z)/16:1(11Z)/18:1(11Z)) => CL(16:1(11Z)/16:1(11Z)/16:1(11Z)/18:1(11Z))
2-MLCL(16:0/16:0/16:0/0:0) => CL(16:1(11Z)/16:1(11Z)/16:1(11Z)/18:1(9Z))
2-MLCL(16:0/16:0/16:0/0:0) => CL(16:1(11Z)/16:1(11Z)/16:1(11Z)/20:0)
2-MLCL(16:0/16:0/16:0/0:0) => CL(16:1(11Z)/16:1(11Z)/16:1(11Z)/20:1(11Z)) => CL(16:1(11Z)/16:1(11Z)/16:1(11Z)/20:1(11Z))
2-MLCL(16:0/16:0/16:0/0:0) => CL(16:1(11Z)/16:1(11Z)/16:1(11Z)/20:1(13Z)) => CL(16:1(11Z)/16:1(11Z)/16:1(11Z)/20:1(13Z))
2-MLCL(16:0/16:0/16:0/0:0) => CL(16:1(11Z)/16:1(11Z)/16:1(11Z)/22:0) => CL(16:1(11Z)/16:1(11Z)/16:1(11Z)/22:0)
2-MLCL(16:0/16:0/16:0/0:0) => CL(16:1(11Z)/16:1(11Z)/16:1(11Z)/22:1(11Z)) => CL(16:1(11Z)/16:1(11Z)/16:1(11Z)/22:1(11Z))
2-MLCL(16:0/16:0/16:0/0:0) => CL(16:1(11Z)/16:1(11Z)/16:1(11Z)/22:1(9Z)) => CL(16:1(11Z)/16:1(11Z)/16:1(11Z)/22:1(9Z))
2-MLCL(16:0/16:0/16:0/0:0) => CL(16:1(11Z)/16:1(11Z)/16:1(11Z)/24:0)
2-MLCL(16:0/16:0/16:0/0:0) => CL(16:1(11Z)/16:1(11Z)/16:1(11Z)/24:1(11Z))
2-MLCL(16:0/16:0/16:0/0:0) => CL(16:1(11Z)/16:1(11Z)/16:1(11Z)/24:1(9Z))
2-MLCL(16:0/16:0/16:0/0:0) => CL(16:1(11Z)/16:1(11Z)/16:1(9Z)/16:1(11Z))
2-MLCL(16:0/16:0/16:0/0:0) => CL(16:1(11Z)/16:1(11Z)/16:1(9Z)/16:1(9Z))
2-MLCL(16:0/16:0/16:0/0:0) => CL(16:1(11Z)/16:1(11Z)/16:1(9Z)/18:0) => CL(16:1(11Z)/16:1(11Z)/16:1(9Z)/18:0)
2-MLCL(16:0/16:0/16:0/0:0) => CL(16:1(11Z)/16:1(11Z)/16:1(9Z)/18:1(11Z)) => CL(16:1(11Z)/16:1(11Z)/16:1(9Z)/18:1(11Z))
2-MLCL(16:0/16:0/16:0/0:0) => CL(16:1(11Z)/16:1(11Z)/16:1(9Z)/18:1(9Z)) => CL(16:1(11Z)/16:1(11Z)/16:1(9Z)/18:1(9Z))
2-MLCL(16:0/16:0/16:0/0:0) => CL(16:1(11Z)/16:1(11Z)/16:1(9Z)/20:0)
2-MLCL(16:0/16:0/16:0/0:0) => CL(16:1(11Z)/16:1(11Z)/16:1(9Z)/20:1(11Z)) => CL(16:1(11Z)/16:1(11Z)/16:1(9Z)/20:1(11Z))
2-MLCL(16:0/16:0/16:0/0:0) => CL(16:1(11Z)/16:1(11Z)/16:1(9Z)/20:1(13Z)) => CL(16:1(11Z)/16:1(11Z)/16:1(9Z)/20:1(13Z))
2-MLCL(16:0/16:0/16:0/0:0) => CL(16:1(11Z)/16:1(11Z)/16:1(9Z)/22:0) => CL(16:1(11Z)/16:1(11Z)/16:1(9Z)/22:0)
2-MLCL(16:0/16:0/16:0/0:0) => CL(16:1(11Z)/16:1(11Z)/16:1(9Z)/22:1(11Z)) => CL(16:1(11Z)/16:1(11Z)/16:1(9Z)/22:1(11Z))
2-MLCL(16:0/16:0/16:0/0:0) => CL(16:1(11Z)/16:1(11Z)/16:1(9Z)/22:1(9Z))
2-MLCL(16:0/16:0/16:0/0:0) => CL(16:1(11Z)/16:1(11Z)/16:1(9Z)/24:0) => CL(16:1(11Z)/16:1(11Z)/16:1(9Z)/24:0)
2-MLCL(16:0/16:0/16:0/0:0) => CL(16:1(11Z)/16:1(11Z)/16:1(9Z)/24:1(11Z))
2-MLCL(16:0/16:0/16:0/0:0) => CL(16:1(11Z)/16:1(11Z)/16:1(9Z)/24:1(9Z)) => CL(16:1(11Z)/16:1(11Z)/16:1(9Z)/24:1(9Z))
2-MLCL(16:0/16:0/16:0/0:0) => CL(16:1(11Z)/16:1(11Z)/18:0/18:1(11Z)) => CL(16:1(11Z)/16:1(11Z)/18:0/18:1(11Z))
2-MLCL(16:0/16:0/16:0/0:0) => CL(16:1(11Z)/16:1(11Z)/18:0/18:1(9Z))
2-MLCL(16:0/16:0/16:0/0:0) => CL(16:1(11Z)/16:1(11Z)/18:0/20:0)
2-MLCL(16:0/16:0/16:0/0:0) => CL(16:1(11Z)/16:1(11Z)/18:0/20:1(11Z))
2-MLCL(16:0/16:0/16:0/0:0) => CL(16:1(11Z)/16:1(11Z)/18:0/20:1(13Z))
2-MLCL(16:0/16:0/16:0/0:0) => CL(16:1(11Z)/16:1(11Z)/18:0/22:0) => CL(16:1(11Z)/16:1(11Z)/18:0/22:0)
2-MLCL(16:0/16:0/16:0/0:0) => CL(16:1(11Z)/16:1(11Z)/18:0/22:1(11Z)) => CL(16:1(11Z)/16:1(11Z)/18:0/22:1(11Z))
2-MLCL(16:0/16:0/16:0/0:0) => CL(16:1(11Z)/16:1(11Z)/18:0/22:1(9Z)) => CL(16:1(11Z)/16:1(11Z)/18:0/22:1(9Z))
2-MLCL(16:0/16:0/16:0/0:0) => CL(16:1(11Z)/16:1(11Z)/18:1(11Z)/20:0)
2-MLCL(16:0/16:0/16:0/0:0) => CL(16:1(11Z)/16:1(11Z)/18:1(11Z)/20:1(11Z)) => CL(16:1(11Z)/16:1(11Z)/18:1(11Z)/20:1(11Z))
2-MLCL(16:0/16:0/16:0/0:0) => CL(16:1(11Z)/16:1(11Z)/18:1(11Z)/20:1(13Z))
2-MLCL(16:0/16:0/16:0/0:0) => CL(16:1(11Z)/16:1(11Z)/18:1(11Z)/22:0) => CL(16:1(11Z)/16:1(11Z)/18:1(11Z)/22:0)
2-MLCL(16:0/16:0/16:0/0:0) => CL(16:1(11Z)/16:1(11Z)/18:1(11Z)/22:1(11Z)) => CL(16:1(11Z)/16:1(11Z)/18:1(11Z)/22:1(11Z))
2-MLCL(16:0/16:0/16:0/0:0) => CL(16:1(11Z)/16:1(11Z)/18:1(11Z)/22:1(9Z))
2-MLCL(16:0/16:0/16:0/0:0) => CL(16:1(11Z)/16:1(11Z)/18:1(9Z)/20:0)
2-MLCL(16:0/16:0/16:0/0:0) => CL(16:1(11Z)/16:1(11Z)/18:1(9Z)/20:1(11Z)) => CL(16:1(11Z)/16:1(11Z)/18:1(9Z)/20:1(11Z))
2-MLCL(16:0/16:0/16:0/0:0) => CL(16:1(11Z)/16:1(11Z)/18:1(9Z)/20:1(13Z)) => CL(16:1(11Z)/16:1(11Z)/18:1(9Z)/20:1(13Z))
2-MLCL(16:0/16:0/16:0/0:0) => CL(16:1(11Z)/16:1(11Z)/18:1(9Z)/22:0)
2-MLCL(16:0/16:0/16:0/0:0) => CL(16:1(11Z)/16:1(11Z)/18:1(9Z)/22:1(11Z))
2-MLCL(16:0/16:0/16:0/0:0) => CL(16:1(11Z)/16:1(11Z)/18:1(9Z)/22:1(9Z)) => CL(16:1(11Z)/16:1(11Z)/18:1(9Z)/22:1(9Z))
2-MLCL(16:0/16:0/16:0/0:0) => CL(16:1(11Z)/16:1(11Z)/20:0/20:1(11Z))
2-MLCL(16:0/16:0/16:0/0:0) => CL(16:1(11Z)/16:1(11Z)/20:0/20:1(13Z)) => CL(16:1(11Z)/16:1(11Z)/20:0/20:1(13Z))
2-MLCL(16:0/16:0/16:0/0:0) => CL(16:1(11Z)/16:1(9Z)/16:1(11Z)/16:1(11Z)) => CL(16:1(11Z)/16:1(9Z)/16:1(11Z)/16:1(11Z))
2-MLCL(16:0/16:0/16:0/0:0) => CL(16:1(11Z)/16:1(9Z)/16:1(11Z)/16:1(9Z)) => CL(16:1(11Z)/16:1(9Z)/16:1(11Z)/16:1(9Z))
2-MLCL(16:0/16:0/16:0/0:0) => CL(16:1(11Z)/16:1(9Z)/16:1(11Z)/18:0)
2-MLCL(16:0/16:0/16:0/0:0) => CL(16:1(11Z)/16:1(9Z)/16:1(11Z)/18:1(11Z)) => CL(16:1(11Z)/16:1(9Z)/16:1(11Z)/18:1(11Z))
2-MLCL(16:0/16:0/16:0/0:0) => CL(16:1(11Z)/16:1(9Z)/16:1(11Z)/18:1(9Z)) => CL(16:1(11Z)/16:1(9Z)/16:1(11Z)/18:1(9Z))
2-MLCL(16:0/16:0/16:0/0:0) => CL(16:1(11Z)/16:1(9Z)/16:1(11Z)/20:0)
2-MLCL(16:0/16:0/16:0/0:0) => CL(16:1(11Z)/16:1(9Z)/16:1(11Z)/20:1(11Z))
2-MLCL(16:0/16:0/16:0/0:0) => CL(16:1(11Z)/16:1(9Z)/16:1(11Z)/20:1(13Z)) => CL(16:1(11Z)/16:1(9Z)/16:1(11Z)/20:1(13Z))
2-MLCL(16:0/16:0/16:0/0:0) => CL(16:1(11Z)/16:1(9Z)/16:1(11Z)/22:0)
2-MLCL(16:0/16:0/16:0/0:0) => CL(16:1(11Z)/16:1(9Z)/16:1(11Z)/22:1(11Z)) => CL(16:1(11Z)/16:1(9Z)/16:1(11Z)/22:1(11Z))
2-MLCL(16:0/16:0/16:0/0:0) => CL(16:1(11Z)/16:1(9Z)/16:1(11Z)/22:1(9Z)) => CL(16:1(11Z)/16:1(9Z)/16:1(11Z)/22:1(9Z))
2-MLCL(16:0/16:0/16:0/0:0) => CL(16:1(11Z)/16:1(9Z)/16:1(11Z)/24:0)
2-MLCL(16:0/16:0/16:0/0:0) => CL(16:1(11Z)/16:1(9Z)/16:1(11Z)/24:1(11Z)) => CL(16:1(11Z)/16:1(9Z)/16:1(11Z)/24:1(11Z))
2-MLCL(16:0/16:0/16:0/0:0) => CL(16:1(11Z)/16:1(9Z)/16:1(11Z)/24:1(9Z)) => CL(16:1(11Z)/16:1(9Z)/16:1(11Z)/24:1(9Z))
2-MLCL(16:0/16:0/16:0/0:0) => CL(16:1(11Z)/16:1(9Z)/16:1(9Z)/16:1(11Z)) => CL(16:1(11Z)/16:1(9Z)/16:1(9Z)/16:1(11Z))
2-MLCL(16:0/16:0/16:0/0:0) => CL(16:1(11Z)/16:1(9Z)/16:1(9Z)/16:1(9Z)) => CL(16:1(11Z)/16:1(9Z)/16:1(9Z)/16:1(9Z))
2-MLCL(16:0/16:0/16:0/0:0) => CL(16:1(11Z)/16:1(9Z)/16:1(9Z)/18:0) => CL(16:1(11Z)/16:1(9Z)/16:1(9Z)/18:0)
2-MLCL(16:0/16:0/16:0/0:0) => CL(16:1(11Z)/16:1(9Z)/16:1(9Z)/18:1(11Z))
2-MLCL(16:0/16:0/16:0/0:0) => CL(16:1(11Z)/16:1(9Z)/16:1(9Z)/18:1(9Z))
2-MLCL(16:0/16:0/16:0/0:0) => CL(16:1(11Z)/16:1(9Z)/16:1(9Z)/20:0)
2-MLCL(16:0/16:0/16:0/0:0) => CL(16:1(11Z)/16:1(9Z)/16:1(9Z)/20:1(11Z)) => CL(16:1(11Z)/16:1(9Z)/16:1(9Z)/20:1(11Z))
2-MLCL(16:0/16:0/16:0/0:0) => CL(16:1(11Z)/16:1(9Z)/16:1(9Z)/20:1(13Z)) => CL(16:1(11Z)/16:1(9Z)/16:1(9Z)/20:1(13Z))
2-MLCL(16:0/16:0/16:0/0:0) => CL(16:1(11Z)/16:1(9Z)/16:1(9Z)/22:0)
2-MLCL(16:0/16:0/16:0/0:0) => CL(16:1(11Z)/16:1(9Z)/16:1(9Z)/22:1(11Z))
2-MLCL(16:0/16:0/16:0/0:0) => CL(16:1(11Z)/16:1(9Z)/16:1(9Z)/22:1(9Z))
2-MLCL(16:0/16:0/16:0/0:0) => CL(16:1(11Z)/16:1(9Z)/16:1(9Z)/24:0)
2-MLCL(16:0/16:0/16:0/0:0) => CL(16:1(11Z)/16:1(9Z)/16:1(9Z)/24:1(11Z))
2-MLCL(16:0/16:0/16:0/0:0) => CL(16:1(11Z)/16:1(9Z)/16:1(9Z)/24:1(9Z)) => CL(16:1(11Z)/16:1(9Z)/16:1(9Z)/24:1(9Z))
2-MLCL(16:0/16:0/16:0/0:0) => CL(16:1(11Z)/16:1(9Z)/18:0/18:1(11Z)) => CL(16:1(11Z)/16:1(9Z)/18:0/18:1(11Z))
2-MLCL(16:0/16:0/16:0/0:0) => CL(16:1(11Z)/16:1(9Z)/18:0/18:1(9Z)) => CL(16:1(11Z)/16:1(9Z)/18:0/18:1(9Z))
2-MLCL(16:0/16:0/16:0/0:0) => CL(16:1(11Z)/16:1(9Z)/18:0/20:0)
2-MLCL(16:0/16:0/16:0/0:0) => CL(16:1(11Z)/16:1(9Z)/18:0/20:1(11Z)) => CL(16:1(11Z)/16:1(9Z)/18:0/20:1(11Z))
2-MLCL(16:0/16:0/16:0/0:0) => CL(16:1(11Z)/16:1(9Z)/18:0/20:1(13Z))
2-MLCL(16:0/16:0/16:0/0:0) => CL(16:1(11Z)/16:1(9Z)/18:0/22:0) => CL(16:1(11Z)/16:1(9Z)/18:0/22:0)
2-MLCL(16:0/16:0/16:0/0:0) => CL(16:1(11Z)/16:1(9Z)/18:0/22:1(11Z))
2-MLCL(16:0/16:0/16:0/0:0) => CL(16:1(11Z)/16:1(9Z)/18:0/22:1(9Z))
2-MLCL(16:0/16:0/16:0/0:0) => CL(16:1(11Z)/16:1(9Z)/18:1(11Z)/20:0)
2-MLCL(16:0/16:0/16:0/0:0) => CL(16:1(11Z)/16:1(9Z)/18:1(11Z)/20:1(11Z)) => CL(16:1(11Z)/16:1(9Z)/18:1(11Z)/20:1(11Z))
2-MLCL(16:0/16:0/16:0/0:0) => CL(16:1(11Z)/16:1(9Z)/18:1(11Z)/20:1(13Z)) => CL(16:1(11Z)/16:1(9Z)/18:1(11Z)/20:1(13Z))
2-MLCL(16:0/16:0/16:0/0:0) => CL(16:1(11Z)/16:1(9Z)/18:1(11Z)/22:0) => CL(16:1(11Z)/16:1(9Z)/18:1(11Z)/22:0)
2-MLCL(16:0/16:0/16:0/0:0) => CL(16:1(11Z)/16:1(9Z)/18:1(11Z)/22:1(11Z)) => CL(16:1(11Z)/16:1(9Z)/18:1(11Z)/22:1(11Z))
2-MLCL(16:0/16:0/16:0/0:0) => CL(16:1(11Z)/16:1(9Z)/18:1(11Z)/22:1(9Z))
2-MLCL(16:0/16:0/16:0/0:0) => CL(16:1(11Z)/16:1(9Z)/18:1(9Z)/20:0)
2-MLCL(16:0/16:0/16:0/0:0) => CL(16:1(11Z)/16:1(9Z)/18:1(9Z)/20:1(11Z))
2-MLCL(16:0/16:0/16:0/0:0) => CL(16:1(11Z)/16:1(9Z)/18:1(9Z)/20:1(13Z))
2-MLCL(16:0/16:0/16:0/0:0) => CL(16:1(11Z)/16:1(9Z)/18:1(9Z)/22:0) => CL(16:1(11Z)/16:1(9Z)/18:1(9Z)/22:0)
2-MLCL(16:0/16:0/16:0/0:0) => CL(16:1(11Z)/16:1(9Z)/18:1(9Z)/22:1(11Z)) => CL(16:1(11Z)/16:1(9Z)/18:1(9Z)/22:1(11Z))
2-MLCL(16:0/16:0/16:0/0:0) => CL(16:1(11Z)/16:1(9Z)/18:1(9Z)/22:1(9Z))
2-MLCL(16:0/16:0/16:0/0:0) => CL(16:1(11Z)/16:1(9Z)/20:0/20:1(11Z))
2-MLCL(16:0/16:0/16:0/0:0) => CL(16:1(11Z)/16:1(9Z)/20:0/20:1(13Z))
2-MLCL(16:0/16:0/16:0/0:0) => CL(16:1(11Z)/18:0/16:1(11Z)/18:0)
2-MLCL(16:0/16:0/16:0/0:0) => CL(16:1(11Z)/18:0/16:1(9Z)/18:0) => CL(16:1(11Z)/18:0/16:1(9Z)/18:0)
2-MLCL(18:0/18:0/18:0/0:0) => CL(16:1(11Z)/18:0/18:0/18:0) => CL(16:1(11Z)/18:0/18:0/18:0)
2-MLCL(16:0/16:0/16:0/0:0) => CL(16:1(11Z)/18:0/18:0/18:1(11Z))
2-MLCL(16:0/16:0/16:0/0:0) => CL(16:1(11Z)/18:0/18:0/18:1(9Z))
2-MLCL(18:0/18:0/20:0/0:0) => CL(16:1(11Z)/18:0/18:0/20:0) => CL(16:1(11Z)/18:0/18:0/20:0)
2-MLCL(16:0/16:0/16:0/0:0) => CL(16:1(11Z)/18:0/18:0/20:1(11Z))
2-MLCL(16:0/16:0/16:0/0:0) => CL(16:1(11Z)/18:0/18:0/20:1(13Z))
2-MLCL(16:0/16:0/16:0/0:0) => CL(16:1(11Z)/18:0/18:1(11Z)/18:1(11Z)) => CL(16:1(11Z)/18:0/18:1(11Z)/18:1(11Z))
2-MLCL(16:0/16:0/16:0/0:0) => CL(16:1(11Z)/18:0/18:1(11Z)/18:1(9Z)) => CL(16:1(11Z)/18:0/18:1(11Z)/18:1(9Z))
2-MLCL(16:0/16:0/16:0/0:0) => CL(16:1(11Z)/18:0/18:1(11Z)/20:0)
2-MLCL(16:0/16:0/16:0/0:0) => CL(16:1(11Z)/18:0/18:1(11Z)/20:1(11Z))
2-MLCL(16:0/16:0/16:0/0:0) => CL(16:1(11Z)/18:0/18:1(11Z)/20:1(13Z)) => CL(16:1(11Z)/18:0/18:1(11Z)/20:1(13Z))
2-MLCL(16:0/16:0/16:0/0:0) => CL(16:1(11Z)/18:0/18:1(9Z)/18:1(11Z))
2-MLCL(16:0/16:0/16:0/0:0) => CL(16:1(11Z)/18:0/18:1(9Z)/18:1(9Z))
2-MLCL(16:0/16:0/16:0/0:0) => CL(16:1(11Z)/18:0/18:1(9Z)/20:0) => CL(16:1(11Z)/18:0/18:1(9Z)/20:0)
2-MLCL(16:0/16:0/16:0/0:0) => CL(16:1(11Z)/18:0/18:1(9Z)/20:1(11Z))
2-MLCL(16:0/16:0/16:0/0:0) => CL(16:1(11Z)/18:0/18:1(9Z)/20:1(13Z))
2-MLCL(16:0/16:0/16:0/0:0) => CL(16:1(11Z)/18:1(11Z)/16:1(11Z)/18:1(11Z)) => CL(16:1(11Z)/18:1(11Z)/16:1(11Z)/18:1(11Z))
2-MLCL(16:0/16:0/16:0/0:0) => CL(16:1(11Z)/18:1(11Z)/16:1(11Z)/18:1(9Z))
2-MLCL(16:0/16:0/16:0/0:0) => CL(16:1(11Z)/18:1(11Z)/16:1(9Z)/18:1(11Z)) => CL(16:1(11Z)/18:1(11Z)/16:1(9Z)/18:1(11Z))
2-MLCL(16:0/16:0/16:0/0:0) => CL(16:1(11Z)/18:1(11Z)/16:1(9Z)/18:1(9Z)) => CL(16:1(11Z)/18:1(11Z)/16:1(9Z)/18:1(9Z))
2-MLCL(16:0/16:0/16:0/0:0) => CL(16:1(11Z)/18:1(11Z)/18:1(11Z)/18:1(11Z)) => CL(16:1(11Z)/18:1(11Z)/18:1(11Z)/18:1(11Z))
2-MLCL(16:0/16:0/16:0/0:0) => CL(16:1(11Z)/18:1(11Z)/18:1(11Z)/18:1(9Z)) => CL(16:1(11Z)/18:1(11Z)/18:1(11Z)/18:1(9Z))
2-MLCL(16:0/16:0/16:0/0:0) => CL(16:1(11Z)/18:1(11Z)/18:1(11Z)/20:0) => CL(16:1(11Z)/18:1(11Z)/18:1(11Z)/20:0)
2-MLCL(16:0/16:0/16:0/0:0) => CL(16:1(11Z)/18:1(11Z)/18:1(11Z)/20:1(11Z))
2-MLCL(16:0/16:0/16:0/0:0) => CL(16:1(11Z)/18:1(11Z)/18:1(11Z)/20:1(13Z)) => CL(16:1(11Z)/18:1(11Z)/18:1(11Z)/20:1(13Z))
2-MLCL(16:0/16:0/16:0/0:0) => CL(16:1(11Z)/18:1(11Z)/18:1(9Z)/18:1(11Z)) => CL(16:1(11Z)/18:1(11Z)/18:1(9Z)/18:1(11Z))
2-MLCL(16:0/16:0/16:0/0:0) => CL(16:1(11Z)/18:1(11Z)/18:1(9Z)/18:1(9Z)) => CL(16:1(11Z)/18:1(11Z)/18:1(9Z)/18:1(9Z))
2-MLCL(16:0/16:0/16:0/0:0) => CL(16:1(11Z)/18:1(11Z)/18:1(9Z)/20:0) => CL(16:1(11Z)/18:1(11Z)/18:1(9Z)/20:0)
2-MLCL(16:0/16:0/16:0/0:0) => CL(16:1(11Z)/18:1(11Z)/18:1(9Z)/20:1(11Z))
2-MLCL(16:0/16:0/16:0/0:0) => CL(16:1(11Z)/18:1(11Z)/18:1(9Z)/20:1(13Z))
2-MLCL(16:0/16:0/16:0/0:0) => CL(16:1(11Z)/18:1(9Z)/16:1(11Z)/18:1(11Z)) => CL(16:1(11Z)/18:1(9Z)/16:1(11Z)/18:1(11Z))
2-MLCL(16:0/16:0/16:0/0:0) => CL(16:1(11Z)/18:1(9Z)/16:1(11Z)/18:1(9Z))
2-MLCL(16:0/16:0/16:0/0:0) => CL(16:1(11Z)/18:1(9Z)/16:1(9Z)/18:1(11Z))
2-MLCL(16:0/16:0/16:0/0:0) => CL(16:1(11Z)/18:1(9Z)/16:1(9Z)/18:1(9Z))
2-MLCL(16:0/16:0/16:0/0:0) => CL(16:1(11Z)/18:1(9Z)/18:1(11Z)/18:1(11Z))
2-MLCL(16:0/16:0/16:0/0:0) => CL(16:1(11Z)/18:1(9Z)/18:1(11Z)/18:1(9Z))
2-MLCL(16:0/16:0/16:0/0:0) => CL(16:1(11Z)/18:1(9Z)/18:1(11Z)/20:0)
2-MLCL(16:0/16:0/16:0/0:0) => CL(16:1(11Z)/18:1(9Z)/18:1(11Z)/20:1(11Z)) => CL(16:1(11Z)/18:1(9Z)/18:1(11Z)/20:1(11Z))
2-MLCL(16:0/16:0/16:0/0:0) => CL(16:1(11Z)/18:1(9Z)/18:1(11Z)/20:1(13Z))
2-MLCL(16:0/16:0/16:0/0:0) => CL(16:1(11Z)/18:1(9Z)/18:1(9Z)/18:1(11Z)) => CL(16:1(11Z)/18:1(9Z)/18:1(9Z)/18:1(11Z))
2-MLCL(16:0/16:0/16:0/0:0) => CL(16:1(11Z)/18:1(9Z)/18:1(9Z)/18:1(9Z)) => CL(16:1(11Z)/18:1(9Z)/18:1(9Z)/18:1(9Z))
2-MLCL(16:0/16:0/16:0/0:0) => CL(16:1(11Z)/18:1(9Z)/18:1(9Z)/20:0) => CL(16:1(11Z)/18:1(9Z)/18:1(9Z)/20:0)
2-MLCL(16:0/16:0/16:0/0:0) => CL(16:1(11Z)/18:1(9Z)/18:1(9Z)/20:1(11Z))
2-MLCL(16:0/16:0/16:0/0:0) => CL(16:1(11Z)/18:1(9Z)/18:1(9Z)/20:1(13Z))
2-MLCL(16:0/16:0/16:0/0:0) => CL(16:1(11Z)/20:0/16:1(11Z)/20:0) => CL(16:1(11Z)/20:0/16:1(11Z)/20:0)
2-MLCL(16:0/16:0/16:0/0:0) => CL(16:1(11Z)/20:0/16:1(9Z)/20:0)
2-MLCL(16:0/16:0/16:0/0:0) => CL(16:1(11Z)/20:1(11Z)/16:1(11Z)/20:1(11Z)) => CL(16:1(11Z)/20:1(11Z)/16:1(11Z)/20:1(11Z))
2-MLCL(16:0/16:0/16:0/0:0) => CL(16:1(11Z)/20:1(11Z)/16:1(11Z)/20:1(13Z))
2-MLCL(16:0/16:0/16:0/0:0) => CL(16:1(11Z)/20:1(11Z)/16:1(9Z)/20:1(11Z)) => CL(16:1(11Z)/20:1(11Z)/16:1(9Z)/20:1(11Z))
2-MLCL(16:0/16:0/16:0/0:0) => CL(16:1(11Z)/20:1(11Z)/16:1(9Z)/20:1(13Z)) => CL(16:1(11Z)/20:1(11Z)/16:1(9Z)/20:1(13Z))
2-MLCL(16:0/16:0/16:0/0:0) => CL(16:1(11Z)/20:1(13Z)/16:1(11Z)/20:1(11Z))
2-MLCL(16:0/16:0/16:0/0:0) => CL(16:1(11Z)/20:1(13Z)/16:1(11Z)/20:1(13Z)) => CL(16:1(11Z)/20:1(13Z)/16:1(11Z)/20:1(13Z))
2-MLCL(16:0/16:0/16:0/0:0) => CL(16:1(11Z)/20:1(13Z)/16:1(9Z)/20:1(11Z))
2-MLCL(16:0/16:0/16:0/0:0) => CL(16:1(11Z)/20:1(13Z)/16:1(9Z)/20:1(13Z))
2-MLCL(16:0/16:0/16:0/0:0) => CL(16:1(9Z)/16:1(11Z)/16:1(11Z)/16:1(11Z)) => CL(16:1(9Z)/16:1(11Z)/16:1(11Z)/16:1(11Z))
2-MLCL(16:0/16:0/16:0/0:0) => CL(16:1(9Z)/16:1(11Z)/16:1(11Z)/16:1(9Z))
2-MLCL(16:0/16:0/16:0/0:0) => CL(16:1(9Z)/16:1(11Z)/16:1(11Z)/18:0)
2-MLCL(16:0/16:0/16:0/0:0) => CL(16:1(9Z)/16:1(11Z)/16:1(11Z)/18:1(11Z)) => CL(16:1(9Z)/16:1(11Z)/16:1(11Z)/18:1(11Z))
2-MLCL(16:0/16:0/16:0/0:0) => CL(16:1(9Z)/16:1(11Z)/16:1(11Z)/18:1(9Z)) => CL(16:1(9Z)/16:1(11Z)/16:1(11Z)/18:1(9Z))
2-MLCL(16:0/16:0/16:0/0:0) => CL(16:1(9Z)/16:1(11Z)/16:1(11Z)/20:0) => CL(16:1(9Z)/16:1(11Z)/16:1(11Z)/20:0)
2-MLCL(16:0/16:0/16:0/0:0) => CL(16:1(9Z)/16:1(11Z)/16:1(11Z)/20:1(11Z))
2-MLCL(16:0/16:0/16:0/0:0) => CL(16:1(9Z)/16:1(11Z)/16:1(11Z)/20:1(13Z))
2-MLCL(16:0/16:0/16:0/0:0) => CL(16:1(9Z)/16:1(11Z)/16:1(11Z)/22:0)
2-MLCL(16:0/16:0/16:0/0:0) => CL(16:1(9Z)/16:1(11Z)/16:1(11Z)/22:1(11Z)) => CL(16:1(9Z)/16:1(11Z)/16:1(11Z)/22:1(11Z))
2-MLCL(16:0/16:0/16:0/0:0) => CL(16:1(9Z)/16:1(11Z)/16:1(11Z)/22:1(9Z))
2-MLCL(16:0/16:0/16:0/0:0) => CL(16:1(9Z)/16:1(11Z)/16:1(11Z)/24:0) => CL(16:1(9Z)/16:1(11Z)/16:1(11Z)/24:0)
2-MLCL(16:0/16:0/16:0/0:0) => CL(16:1(9Z)/16:1(11Z)/16:1(11Z)/24:1(11Z)) => CL(16:1(9Z)/16:1(11Z)/16:1(11Z)/24:1(11Z))
2-MLCL(16:0/16:0/16:0/0:0) => CL(16:1(9Z)/16:1(11Z)/16:1(11Z)/24:1(9Z))
2-MLCL(16:0/16:0/16:0/0:0) => CL(16:1(9Z)/16:1(11Z)/16:1(9Z)/16:1(11Z))
2-MLCL(16:0/16:0/16:0/0:0) => CL(16:1(9Z)/16:1(11Z)/16:1(9Z)/16:1(9Z))
2-MLCL(16:0/16:0/16:0/0:0) => CL(16:1(9Z)/16:1(11Z)/16:1(9Z)/18:0)
2-MLCL(16:0/16:0/16:0/0:0) => CL(16:1(9Z)/16:1(11Z)/16:1(9Z)/18:1(11Z))
2-MLCL(16:0/16:0/16:0/0:0) => CL(16:1(9Z)/16:1(11Z)/16:1(9Z)/18:1(9Z))
2-MLCL(16:0/16:0/16:0/0:0) => CL(16:1(9Z)/16:1(11Z)/16:1(9Z)/20:0)
2-MLCL(16:0/16:0/16:0/0:0) => CL(16:1(9Z)/16:1(11Z)/16:1(9Z)/20:1(11Z)) => CL(16:1(9Z)/16:1(11Z)/16:1(9Z)/20:1(11Z))
2-MLCL(16:0/16:0/16:0/0:0) => CL(16:1(9Z)/16:1(11Z)/16:1(9Z)/20:1(13Z)) => CL(16:1(9Z)/16:1(11Z)/16:1(9Z)/20:1(13Z))
2-MLCL(16:0/16:0/16:0/0:0) => CL(16:1(9Z)/16:1(11Z)/16:1(9Z)/22:0)
2-MLCL(16:0/16:0/16:0/0:0) => CL(16:1(9Z)/16:1(11Z)/16:1(9Z)/22:1(11Z))
2-MLCL(16:0/16:0/16:0/0:0) => CL(16:1(9Z)/16:1(11Z)/16:1(9Z)/22:1(9Z)) => CL(16:1(9Z)/16:1(11Z)/16:1(9Z)/22:1(9Z))
2-MLCL(16:0/16:0/16:0/0:0) => CL(16:1(9Z)/16:1(11Z)/16:1(9Z)/24:0)
2-MLCL(16:0/16:0/16:0/0:0) => CL(16:1(9Z)/16:1(11Z)/16:1(9Z)/24:1(11Z))